MAML1-RBPJ
Signalling relations curated in SPIKE. Organism: Homo sapiens.
Activator of NOTCH1 transcription factor

- Complex with members: MAML1, RBPJ
- Downstream: MAML1-RBPJ activates (+) the regulation of HES1 by NOTCH1 by transcription regulation, acting on NOTCH1 [van der Vos 2008, PMID 18391971]